Cd24a (MGI:MGI:88323)
Organism: Mus musculus
Type: Gene Ontology causal activity model

Annotated activities:
- Cd24a acts causally upstream of or within negative regulation of erythrocyte aggregation [PMID 9028339]
- Cd24a acts causally upstream of or within positive regulation of T cell mediated immune response to tumor cell [PMID 7774619]
- Cd24a acts causally upstream of or within positive regulation of neuron projection development [PMID 19458237]
- Cd24a acts causally upstream of or within positive regulation of alpha-beta T cell proliferation [PMID 1385153, PMID 15314074]
- Cd24a acts causally upstream of or within negative regulation of neuroblast proliferation [PMID 11978835]
- Cd24a acts causally upstream of or within apoptotic signaling pathway (occurs in T cell) [PMID 8943715]
- Cd24a acts causally upstream of or within apoptotic signaling pathway (occurs in pro-B cell) [PMID 8920854]
- Cd24a acts causally upstream of or within apoptotic signaling pathway (occurs in precursor B cell) [PMID 8920854]
- Cd24a acts causally upstream of or within positive regulation of peptidyl-tyrosine phosphorylation [PMID 10601245, PMID 9177270]
- Cd24a acts causally upstream of or within apoptotic signaling pathway (occurs in DN3 thymocyte) [PMID 14707049]
- Cd24a acts causally upstream of or within positive regulation of integrin activation [PMID 10601245, PMID 7534304]
- Cd24a acts causally upstream of or within cell surface receptor signaling pathway (occurs in B cell) [PMID 8117278]
- Cd24a acts causally upstream of or within positive regulation of B cell apoptotic process [PMID 8920854]
- Cd24a acts causally upstream of or within positive regulation of cell-cell adhesion [PMID 7669058]
- Cd24a acts causally upstream of or within apoptotic nuclear changes (occurs in T cell) [PMID 14707049]
- Cd24a acts causally upstream of or within positive regulation of cell adhesion mediated by integrin [PMID 10601245]
- Cd24a acts causally upstream of or within negative regulation of T cell homeostatic proliferation [PMID 16769998]
- Cd24a acts causally upstream of or within pre-B cell differentiation (results in acquisition of features of immature B cell) [PMID 7795661]
- Cd24a acts causally upstream of or within positive regulation of calcium-mediated signaling [PMID 7613634, PMID 8117278]
- Cd24a acts causally upstream of or within negative regulation of neuron differentiation [PMID 15737737]
- Cd24a acts causally upstream of or within negative regulation of erythrocyte clearance [PMID 9028339]
- Cd24a acts causally upstream of or within synaptic vesicle endocytosis (occurs in motor neuron; occurs in skeletal musculature) [PMID 16606832]
- Cd24a acts causally upstream of or within neuromuscular synaptic transmission (occurs in skeletal musculature) [PMID 16606832]
- Cd24a acts causally upstream of or within cell surface receptor signaling pathway (occurs in monocyte) [PMID 9177270]
- Cd24a acts causally upstream of or within regulation of cell-cell adhesion mediated by integrin [PMID 8145052]
- Cd24a acts causally upstream of or within homotypic cell-cell adhesion [PMID 7613634]
- Cd24a acts causally upstream of or within apoptotic signaling pathway (occurs in DN4 thymocyte) [PMID 14707049]
- Cd24a acts causally upstream of or within positive regulation of T cell homeostatic proliferation [PMID 15477346]
- Cd24a acts causally upstream of or within negative regulation of neurogenesis [PMID 15737737]
- Cd24a acts causally upstream of or within positive regulation of inflammatory response to antigenic stimulus [PMID 10791997]
- Cd24a acts causally upstream of or within regulation of B cell differentiation [PMID 7795661, PMID 9028339]
- Cd24a acts causally upstream of or within heterophilic cell-cell adhesion [PMID 8562500]
- Cd24a acts causally upstream of or within synaptic vesicle endocytosis (occurs in skeletal musculature; occurs in cholinergic neuron) [PMID 16606832]
- Cd24a acts causally upstream of or within positive regulation of cell-cell adhesion mediated by integrin [PMID 7534304]
- Cd24a acts causally upstream of or within apoptotic signaling pathway (occurs in double-positive, alpha-beta thymocyte) [PMID 14707049]
- Cd24a acts causally upstream of or within neuron projection development (occurs in CNS neuron (sensu Vertebrata)) [PMID 11283023]
- Cd24a acts causally upstream of or within cell surface receptor signaling pathway (occurs in CNS neuron (sensu Vertebrata)) [PMID 7613634]
- Cd24a acts causally upstream of or within leukocyte migration involved in inflammatory response (occurs in brain) [PMID 15314074]
- Cd24a acts causally upstream of or within regulation of cell-cell adhesion [PMID 8117278]
- Cd24a acts causally upstream of or within negative regulation of B cell proliferation [PMID 8920854]
- Cd24a acts causally upstream of or within apoptotic mitochondrial changes (occurs in T cell) [PMID 14707049]
- Cd24a acts causally upstream of or within leukocyte cell-cell adhesion [PMID 7534304]
- Cd24a has protein binding; input L1cam [PMID 9048906]
- Cd24a has protein binding; input Selp [PMID 9048906]
Other statements:
- CNS neuron (sensu Vertebrata)
- Cd24a (located in cell surface) [PMID 9324354]
- Cd24a (located in ciliary membrane (part of ependymal cell)) [PMID 11978835]
- Cd24a (located in external side of plasma membrane (part of B cell)) [PMID 1346270]
- Cd24a (located in external side of plasma membrane (part of B cell)) [PMID 1385153]
- Cd24a (located in external side of plasma membrane (part of B cell)) [PMID 8125140]
- Cd24a (located in external side of plasma membrane (part of B cell)) [PMID 9028339]
- Cd24a (located in external side of plasma membrane (part of CD4-positive, alpha-beta T cell)) [PMID 8125140]
- Cd24a (located in external side of plasma membrane (part of CD4-positive, alpha-beta thymocyte)) [PMID 14707049]
- Cd24a (located in external side of plasma membrane (part of CD8-positive, alpha-beta thymocyte)) [PMID 14707049]
- Cd24a (located in external side of plasma membrane (part of DN3 thymocyte)) [PMID 14707049]
- Cd24a (located in external side of plasma membrane (part of DN4 thymocyte)) [PMID 14707049]
- Cd24a (located in external side of plasma membrane (part of Langerhans cell)) [PMID 7908303]
- Cd24a (located in external side of plasma membrane (part of T cell)) [PMID 14707049]
- Cd24a (located in external side of plasma membrane (part of T cell)) [PMID 15477346]
- Cd24a (located in external side of plasma membrane (part of T cell)) [PMID 9028339]
- Cd24a (located in external side of plasma membrane (part of astrocyte)) [PMID 15314074]
- Cd24a (located in external side of plasma membrane (part of blood cell; part of blood)) [PMID 10943842]
- Cd24a (located in external side of plasma membrane (part of dendritic cell)) [PMID 1385153]
- Cd24a (located in external side of plasma membrane (part of double-positive, alpha-beta thymocyte)) [PMID 14707049]
- Cd24a (located in external side of plasma membrane (part of erythrocyte)) [PMID 12940824]
- Cd24a (located in external side of plasma membrane (part of granule cell)) [PMID 7613634]
- Cd24a (located in external side of plasma membrane (part of immature gamma-delta T cell)) [PMID 7807014]
- Cd24a (located in external side of plasma membrane (part of microglial cell)) [PMID 15314074]
- Cd24a (located in external side of plasma membrane (part of monocyte)) [PMID 8557754]
- Cd24a (located in external side of plasma membrane (part of neuroblast (sensu Vertebrata))) [PMID 7613634]
- Cd24a (located in external side of plasma membrane (part of pancreatic D cell; part of islets of Langerhans)) [PMID 10365441]
- Cd24a (located in external side of plasma membrane (part of precursor B cell)) [PMID 8145052]
- Cd24a (located in external side of plasma membrane (part of precursor B cell)) [PMID 8920854]
- Cd24a (located in external side of plasma membrane (part of pro-B cell)) [PMID 8920854]
- Cd24a (located in external side of plasma membrane (part of spleen)) [PMID 1383383]
- Cd24a (located in external side of plasma membrane (part of thymocyte)) [PMID 18958875]
- Cd24a (located in external side of plasma membrane (part of thymus)) [PMID 1383383]
- Cd24a (located in external side of plasma membrane (part of thymus; part of T cell)) [PMID 7477352]
- Cd24a (located in external side of plasma membrane) [GO_REF:0000008]
- Cd24a (located in external side of plasma membrane) [PMID 20103531]
- Cd24a (located in membrane (part of brain)) [PMID 11283023]
- Cd24a (located in microvillus membrane (part of ependymal cell)) [PMID 11978835]
- Cd24a (located in motile cilium) [PMID 35087169]
- Cd24a (located in plasma membrane (part of neuroblast (sensu Vertebrata))) [PMID 11978835]